MNXR115874: NAD+-ferredoxin reductase

Reaction: NADH (MNXM10) + 2 an oxidized [2Fe-2S] ferredoxin (MNXM20146) = H(+) (MNXM1) + 2 a reduced [2Fe-2S] ferredoxin (MNXM21524) + NAD(+) (MNXM8)
Mass and charge balanced.
Compounds:
- NADH (MNXM10; chebi:57945), C21H27N7O14P2, charge -2, SMILES NC(=O)C1=CN([C@@H]2O[C@H](COP(=O)([O-])OP(=O)([O-])OC[C@H]3O[C@@H](N4C=NC5=C4N=CN=C5N)[C@H](O)[C@@H]3O)[C@@H](O)[C@H]2O)C=CC1
- an oxidized [2Fe-2S] ferredoxin (MNXM20146; metacycM:Oxidized-2Fe-2S-Ferredoxins), Fe2S2*8, charge 2, SMILES [*][*][Fe+3]1([*][*])[S-2][Fe+3]([*][*])([*][*])[S-2]1
- H(+) (MNXM1; mnx:PROTON), H, charge 1, SMILES [H+]
- a reduced [2Fe-2S] ferredoxin (MNXM21524; metacycM:Reduced-2Fe-2S-Ferredoxins), Fe2S2*8, charge 1, SMILES [*][*][Fe+2]1([*][*])[S-2][Fe+3]([*][*])([*][*])[S-2]1
- NAD(+) (MNXM8; chebi:57540), C21H26N7O14P2, charge -1, SMILES NC(=O)C1=CC=C[N+]([C@@H]2O[C@H](COP(=O)([O-])OP(=O)([O-])OC[C@H]3O[C@@H](N4C=NC5=C4N=CN=C5N)[C@H](O)[C@@H]3O)[C@@H](O)[C@H]2O)=C1
EC numbers: 1.18.1.3 (ferredoxin--NAD(+) reductase)

The same reaction in each source database:
- MetaCyc FERREDOXIN--NAD+-REDUCTASE-RXN: 2 a reduced [2Fe-2S] ferredoxin + NAD+ + H+ <= 2 an oxidized [2Fe-2S] ferredoxin + NADH
- ModelSEED rxn19700 (NAD+-ferredoxin reductase; FERREDOXIN--NAD+-REDUCTASE-RXN.c; NADH flavodoxin oxidoreductase; NADH-ferredoxin NAP reductase (component of naphthalene dioxygenase multicomponent enzyme system); NADH-ferredoxin TOL reductase (component of toluene dioxygenase); NADH-ferredoxin oxidoreductase; NADH-ferredoxin reductase; NADH2-ferredoxin oxidoreductase; ferredoxin reductase (ambiguous); ferredoxin-NAD reductase; ferredoxin-NAD+ reductase; ferredoxin-linked NAD+ reductase; ferredoxin-nicotinamide adenine dinucleotide reductase; ferredoxin:NAD+ oxidoreductase; reductase, reduced nicotinamide adenine dinucleotide-ferredoxin): NAD + H+ + 2 Reduced-2Fe-2S-Ferredoxins = NADH + 2 Oxidized-2Fe-2S-Ferredoxins
